sinpeinine A
Homo sapiens, Comparative Toxicogenomics Database, MeSH C069537

Sinpeinine A results in decreased expression of mRNA:
- FTH1, GPX2, GPX4, HMOX1, SLC3A2, SLC7A11, TXN (PMID 39551424)

Sinpeinine A results in decreased expression of protein:
- FTH1, HMOX1, SLC7A11 (PMID 39551424)

Sinpeinine A results in increased expression of protein:
- ACSL4, PTGS2 (PMID 39551424)

Interactions in context:
- sinpeinine A results in decreased expression of and results in decreased activity of GPX4 protein (PMID 39551424)
- sinpeinine A inhibits the reaction [PRKCD protein binds to NFE2L2 protein] (PMID 39551424)
- sinpeinine A results in decreased phosphorylation of and affects the localization of NFE2L2 protein (PMID 39551424)
- sinpeinine A binds to and results in decreased activity of PRKCD protein (PMID 39551424)

Effects on cell and tissue processes:
- sinpeinine A results in increased apoptotic process, in HT29 Cells (PMID 39551424)
- sinpeinine A results in increased apoptotic process, in HCT116 Cells (PMID 39551424)
- Deferoxamine inhibits the reaction [[sinpeinine A affects cellular iron ion homeostasis] which results in increased abundance of Iron], in HT29 Cells (PMID 39551424)
- Deferoxamine inhibits the reaction [[sinpeinine A affects cellular iron ion homeostasis] which results in increased abundance of Iron], in HCT116 Cells (PMID 39551424)
- ferrostatin-1 inhibits the reaction [[sinpeinine A affects cellular iron ion homeostasis] which results in increased abundance of Iron], in HT29 Cells (PMID 39551424)
- ferrostatin-1 inhibits the reaction [[sinpeinine A affects cellular iron ion homeostasis] which results in increased abundance of Iron], in HCT116 Cells (PMID 39551424)
- sinpeinine A affects cellular iron ion homeostasis, in HT29 Cells (PMID 39551424)
- sinpeinine A affects cellular iron ion homeostasis, in HCT116 Cells (PMID 39551424)
- [sinpeinine A affects cellular iron ion homeostasis] which results in increased abundance of Iron, in HT29 Cells (PMID 39551424)
- [sinpeinine A affects cellular iron ion homeostasis] which results in increased abundance of Iron, in HCT116 Cells (PMID 39551424)
- Deferoxamine inhibits the reaction [sinpeinine A results in decreased cellular metabolic process], in HT29 Cells (PMID 39551424)
- Deferoxamine inhibits the reaction [sinpeinine A results in decreased cellular metabolic process], in HCT116 Cells (PMID 39551424)
- ferrostatin-1 inhibits the reaction [sinpeinine A results in decreased cellular metabolic process], in HT29 Cells (PMID 39551424)
- ferrostatin-1 inhibits the reaction [sinpeinine A results in decreased cellular metabolic process], in HCT116 Cells (PMID 39551424)
- GPX4 protein inhibits the reaction [sinpeinine A results in decreased cellular metabolic process], in HT29 Cells (PMID 39551424)
- GPX4 protein inhibits the reaction [sinpeinine A results in decreased cellular metabolic process], in HCT116 Cells (PMID 39551424)
- sinpeinine A results in decreased cellular metabolic process, in HT29 Cells (PMID 39551424)
- sinpeinine A results in decreased cellular metabolic process, in HCT116 Cells (PMID 39551424)
- sinpeinine A results in decreased cellular metabolic process, in Caco-2 Cells (PMID 39551424)
- sinpeinine A results in decreased cellular metabolic process, in Colon, Cell Line, Tumor (PMID 39551424)
- Deferoxamine inhibits the reaction [[sinpeinine A affects glutathione metabolic process] which results in decreased abundance of Glutathione], in HCT116 Cells (PMID 39551424)
- Deferoxamine inhibits the reaction [[sinpeinine A affects glutathione metabolic process] which results in decreased abundance of Glutathione], in HT29 Cells (PMID 39551424)
- ferrostatin-1 inhibits the reaction [[sinpeinine A affects glutathione metabolic process] which results in decreased abundance of Glutathione], in HCT116 Cells (PMID 39551424)
- ferrostatin-1 inhibits the reaction [[sinpeinine A affects glutathione metabolic process] which results in decreased abundance of Glutathione], in HT29 Cells (PMID 39551424)
- sinpeinine A affects glutathione metabolic process, in HCT116 Cells (PMID 39551424)
- sinpeinine A affects glutathione metabolic process, in HT29 Cells (PMID 39551424)
- [sinpeinine A affects glutathione metabolic process] which results in decreased abundance of Glutathione, in HCT116 Cells (PMID 39551424)
- [sinpeinine A affects glutathione metabolic process] which results in decreased abundance of Glutathione, in HT29 Cells (PMID 39551424)
- Deferoxamine inhibits the reaction [[sinpeinine A results in increased lipid oxidation] which results in increased abundance of Malondialdehyde], in HT29 Cells (PMID 39551424)
- Deferoxamine inhibits the reaction [[sinpeinine A results in increased lipid oxidation] which results in increased abundance of Malondialdehyde], in HCT116 Cells (PMID 39551424)
- ferrostatin-1 inhibits the reaction [[sinpeinine A results in increased lipid oxidation] which results in increased abundance of Malondialdehyde], in HT29 Cells (PMID 39551424)
- ferrostatin-1 inhibits the reaction [[sinpeinine A results in increased lipid oxidation] which results in increased abundance of Malondialdehyde], in HCT116 Cells (PMID 39551424)
- sinpeinine A results in increased lipid oxidation, in HT29 Cells (PMID 39551424)
- sinpeinine A results in increased lipid oxidation, in HCT116 Cells (PMID 39551424)
- [sinpeinine A results in increased lipid oxidation] which results in increased abundance of Malondialdehyde, in HT29 Cells (PMID 39551424)
- [sinpeinine A results in increased lipid oxidation] which results in increased abundance of Malondialdehyde, in HCT116 Cells (PMID 39551424)
- sinpeinine A results in increased necrotic cell death, in HT29 Cells (PMID 39551424)
- sinpeinine A results in increased necrotic cell death, in HCT116 Cells (PMID 39551424)
- sinpeinine A affects protein export from nucleus, in HT29 Cells (PMID 39551424)
- sinpeinine A affects protein export from nucleus, in HCT116 Cells (PMID 39551424)
- [sinpeinine A affects protein export from nucleus] which results in increased export of NFE2L2 protein, in HT29 Cells (PMID 39551424)
- [sinpeinine A affects protein export from nucleus] which results in increased export of NFE2L2 protein, in HCT116 Cells (PMID 39551424)
- Deferoxamine inhibits the reaction [sinpeinine A results in increased reactive oxygen species metabolic process], in HT29 Cells (PMID 39551424)
- Deferoxamine inhibits the reaction [sinpeinine A results in increased reactive oxygen species metabolic process], in HCT116 Cells (PMID 39551424)
- ferrostatin-1 inhibits the reaction [sinpeinine A results in increased reactive oxygen species metabolic process], in HT29 Cells (PMID 39551424)
- ferrostatin-1 inhibits the reaction [sinpeinine A results in increased reactive oxygen species metabolic process], in HCT116 Cells (PMID 39551424)
- sinpeinine A results in increased reactive oxygen species metabolic process, in HT29 Cells (PMID 39551424)
- sinpeinine A results in increased reactive oxygen species metabolic process, in HCT116 Cells (PMID 39551424)
- [sinpeinine A results in increased reactive oxygen species metabolic process] which results in increased abundance of Reactive Oxygen Species, in HT29 Cells (PMID 39551424)
- [sinpeinine A results in increased reactive oxygen species metabolic process] which results in increased abundance of Reactive Oxygen Species, in HCT116 Cells (PMID 39551424)
